EC 3.8.1.5: haloalkane dehalogenase (BRENDA) (part 6 of 9)
Reaction: 1-Haloalkane + H2O = a primary alcohol + halide

Protein in Plesiocystis pacifica: PPSIR1_08671 (A6G7B1) (DSM14875, gene dppA) [Hesseler 2011]; PPSIR1_08671 (A6G7B1) [Nagata 2015]
Substrates and products in Plesiocystis pacifica: 1,2-dibromoethane + H2O -> 2-bromo-1-ethanol + bromide [Hesseler 2011]; 1,2-dibromopropane + H2O -> 2-bromo-1-propanol + bromide [Hesseler 2011]; 1-bromobutane + H2O -> 1-butanol + bromide (preferred substrate) [Hesseler 2011]; 1-bromoheptane + H2O -> 1-heptanol + bromide [Hesseler 2011]; 1-bromohexane + H2O -> 1-hexanol + bromide [Hesseler 2011]; 1-bromononane + H2O -> 1-nonanol + bromide [Hesseler 2011]; 1-bromooctane + H2O -> 1-octanol + bromide [Hesseler 2011]; 1-bromopentane + H2O -> 1-pentanol + bromide [Hesseler 2011]; 1-bromopropane + H2O -> 1-propanol + bromide [Hesseler 2011]; 2-bromobutane + H2O -> 2-butanol + bromide [Hesseler 2011]; DppA shows high preference for 1-bromobutane and does not accept chlorinated alkanes, haloacids, or haloalcohols, substrate specificity, overview [Hesseler 2011]; no activity with chlorinated compounds [Nagata 2015]
KM in Plesiocystis pacifica: 0.75 mM for 1-bromoheptane (pH 8.2, 35°C) [Hesseler 2011]; 1.57 mM for 1,2-Dibromoethane (pH 8.2, 35°C) [Hesseler 2011]; 1.7 mM for 1-bromohexane (pH 8.2, 35°C) [Hesseler 2011]; 1.96 mM for 1,2-dibromopropane (pH 8.2, 35°C) [Hesseler 2011]; 2.51 mM for 1-bromopentane (pH 8.2, 35°C) [Hesseler 2011]; 24 mM for 1-bromobutane (pH 8.2, 35°C) [Hesseler 2011]; 45.2 mM for 1-Bromopropane (pH 8.2, 35°C) [Hesseler 2011]
kcat in Plesiocystis pacifica: 0.38 s-1 for 1,2-Dibromoethane (pH 8.2, 35°C) [Hesseler 2011]; 1.39 s-1 for 1-bromoheptane (pH 8.2, 35°C) [Hesseler 2011]; 1.97 s-1 for 1,2-dibromopropane (pH 8.2, 35°C) [Hesseler 2011]; 2.69 s-1 for 1-bromohexane (pH 8.2, 35°C) [Hesseler 2011]; 5.85 s-1 for 1-Bromopropane (pH 8.2, 35°C) [Hesseler 2011]; 8.08 s-1 for 1-bromobutane (pH 8.2, 35°C) [Hesseler 2011]; 9.94 s-1 for 1-bromopentane (pH 8.2, 35°C) [Hesseler 2011]
kcat/KM in Plesiocystis pacifica: 0.13 mM-1 s-1 for 1-Bromopropane (pH 8.2, 35°C) [Hesseler 2011]; 0.24 mM-1 s-1 for 1,2-Dibromoethane (pH 8.2, 35°C) [Hesseler 2011]; 0.34 mM-1 s-1 for 1-bromobutane (pH 8.2, 35°C) [Hesseler 2011]; 1 mM-1 s-1 for 1,2-dibromopropane (pH 8.2, 35°C) [Hesseler 2011]; 1.58 mM-1 s-1 for 1-bromohexane (pH 8.2, 35°C) [Hesseler 2011]; 1.84 mM-1 s-1 for 1-bromoheptane (pH 8.2, 35°C) [Hesseler 2011]; 3.96 mM-1 s-1 for 1-bromopentane (pH 8.2, 35°C) [Hesseler 2011]
Function in Plesiocystis pacifica: evolution (DppA is a member of the haloalkane dehalogenase subfamily HLD-I) [Hesseler 2011]; active site residues are Asp123, His278, and Asp249, and Trp124 and Trp163 as halide-stabilizing residues, and a catalytic triad Asp-His-Asp [Hesseler 2011]; evolution (the enzyme belongs to the alpha/beta-hydrolase superfamily, subgroup I of HLDs) [Nagata 2015]
Subunits in Plesiocystis pacifica: monomer (1 * 32600, SDS-PAGE) [Hesseler 2011]; the enzyme is composed of an alpha/beta-hydrolase fold and a cap domain and the overall fold is similar to other known haloalkane dehalogenases. DppA possesses a large and open active site pocket, docking, overview [Hesseler 2011]
Molecular weight in Plesiocystis pacifica: 32600 Da (1 * 32600, SDS-PAGE) [Hesseler 2011]
pH optimum in Plesiocystis pacifica: 8-9 [Hesseler 2011]
Temperature optimum in Plesiocystis pacifica: 33-37 °C [Hesseler 2011]
Crystal structure in Plesiocystis pacifica: purified recombinant enzyme, hanging-drop vapor-diffusion method, 8 mg/ml protein in 10 mM Tris-HCl buffer, pH 8.0, is mixed with a reservoir solution containing 0.1 M Na-MES, pH 6.5, 1.8 M (NH4)2SO4, and 5% PEG 400, 20°C, X-ray structure determination and analysis at 1.95 A resolution [Hesseler 2011]; crystal structure determination and analysis, PDB ID 2XT0 [Nagata 2015]
Cloning in Plesiocystis pacifica: gene dppA, DNA and amino acid sequence determination and analysis, expression in Escherichia coli strain BL21-Gold(DE3) [Hesseler 2011]; phylogenetic analysis and tree [Nagata 2015]
Purification in Plesiocystis pacifica: recombinant enzyme from Escherichia coli [Hesseler 2011]
Names used in Plesiocystis pacifica: DppA [Hesseler 2011, Nagata 2015]; HLD [Hesseler 2011, Nagata 2015]

Protein in Mycobacterium tuberculosis: dhaA (P9WMR9) [Mazumdar 2008, Buryska 2016]; studied in [Chovancova 2007]; dhaA (P9WMR9) (dhaA) [Nagata 2015]
Natural substrates and products in Mycobacterium tuberculosis: 1-haloalkane + H2O -> a primary alcohol + halide [Mazumdar 2008]; 1-haloalkane + H2O -> a primary alcohol + halide (subfamily HLD-I, substrates small, terminally halogenated) [Chovancova 2007]; 1-haloalkane + H2O -> a primary alcohol + halide (subfamily HLD-II, substrates larger, beta-substituted) [Chovancova 2007]; 1-haloalkane + H2O -> a primary alcohol + halide (subfamily HLD-III, unknown substrates) [Chovancova 2007]
Substrates and products in Mycobacterium tuberculosis: 1,2-dichloroethane + 2 H2O -> 1,2-ethanediol + 2 chloride [Mazumdar 2008]; 1,3-dibromopropane + 2 H2O -> 1,3-propanediol + 2 bromide [Mazumdar 2008]
Inhibitors (-) in Mycobacterium tuberculosis: 1-(4-oxo-4-phenylbutyl)-1H-1,2,4-triazole-3-carbonitrile [Buryska 2016]; 1-[(4-oxo-1,9a-dihydro-4H-pyrido[1,2-a]pyrimidin-2-yl)methyl]-1H-1,2,4-triazole-3-carbonitrile [Buryska 2016]; 1-[4-[(2H-1,3-benzodioxol-5-yl)oxy]but-2-yn-1-yl]-4-(4-methoxyphenyl)piperazine [Buryska 2016]; 2,5-dimethyl-N-[1-[3-(trifluoromethyl)phenyl]ethyl]-1H-pyrrole-3-carboxamide [Buryska 2016]; 2-([methyl[(5-methyl-1,2-oxazol-3-yl)methyl]amino]methyl)quinazolin-4(3H)-one [Buryska 2016]; 2-oxo-N-[3-(1H-pyrazol-5-yl)phenyl]-1,2,3,4-tetrahydroquinoline-6-carboxamide [Buryska 2016]; 2-phenyl-5-(4H-1,2,4-triazol-4-yl)-1,3-benzoxazole [Buryska 2016]; 5-bromo-N-[[4-(1H-pyrazol-5-yl)phenyl]methyl]furan-2-carboxamide [Buryska 2016]; 5-[(tetrazolo[1,5-b]pyridazin-6-yl)amino]-1,3-dihydro-2H-benzimidazol-2-one [Buryska 2016]; 6-[(2-phenylpyrimidin-5-yl)oxy]tetrazolo[1,5-b]pyridazine [Buryska 2016]; 6-[5-(3-chlorophenyl)-2H-tetrazol-2-yl]-1,2,3,8a-tetrahydrotetrazolo[1,5-b]pyridazine [Buryska 2016]; cyano(quinolin-3-yl)methyl benzoate [Buryska 2016]; ethyl 4-oxo-3-phenyl-3,4-dihydropyrazolo[5,1-d][1,2,3,5]tetrazine-8-carboxylate [Buryska 2016]; N-methyl-N-[(4-oxo-1,4-dihydroquinazolin-2-yl)methyl]-2-(1H-1,2,4-triazol-1-yl)acetamide [Buryska 2016]; N-[(furan-2-yl)methyl]-3-phenyl-1,2,4-oxadiazole-5-carboxamide [Buryska 2016]; N-[2-(1H-imidazol-1-yl)ethyl]-6-phenylpyridazin-3-amine [Buryska 2016]; N-[[4-(pyrrolidin-1-yl)phenyl]methyl]-4H-1,2,4-triazol-4-amine [Buryska 2016]
Function in Mycobacterium tuberculosis: evolution (the enzyme belongs to the alpha/beta-hydrolase superfamily, subgroup II of HLDs. R293 is the single amino acid difference with enzyme DmbA from Mycobacterium bovis strain 5033/66) [Nagata 2015]
Crystal structure in Mycobacterium tuberculosis: the crystal structure of Rv2579 is determined at a resolution of 1.2 A, in addition, the structures in complex with 1,3-propanediol and 1,2-dichloroethane are determined [Mazumdar 2008]; crystal structure determination and analysis, PDB ID 2QVB [Nagata 2015]
Cloning in Mycobacterium tuberculosis: the ORF of Rv2579 is inserted into the cloning vector pDONR-201, the resulting vector is used to transfer the coding sequence into the expression vector pDET-15 [Mazumdar 2008]; phylogenetic analysis and tree [Nagata 2015]; expression in Escherichia coli BL21(DE3) cells [Buryska 2016]
Purification in Mycobacterium tuberculosis: using a glutathione sepharose column and size-exclusion chromatography, the GST tag is removed by digestion with AcTEV protease [Mazumdar 2008]
Application in Mycobacterium tuberculosis: environmental protection (organisms producing this enzyme are of great interest as bioremediants, the enzyme has also been shown to have uses in combating chemical warfare where it can act against toxic agents like mustard gas) [Mazumdar 2008]
Names used in Mycobacterium tuberculosis: haloalkane dehalogenase [Mazumdar 2008, Chovancova 2007]; Rv2579 [Mazumdar 2008, Nagata 2015]; dmbA (phylogenetic analysis, subfamily HLD-II) [Chovancova 2007]; DmbB (phylogenetic analysis, subfamily HLD-I) [Chovancova 2007]; DmbC (phylogenetic analysis, subfamily HLD-III) [Chovancova 2007]; DhaA [Nagata 2015]; DmtA [Nagata 2015]; HLD [Nagata 2015]; dmbA [Buryska 2016]

Protein in Psychrobacter cryohalolentis: studied in [Drienovska 2012]; gene dpcA [Tratsiak 2013]; dhmA (Q1QBB9) (gene dhmA, a psychrophilic organism) [Nagata 2015]; dhmA (Q1QBB9) [Tratsiak 2019]
Substrates and products in Psychrobacter cryohalolentis: (1-bromomethyl)cyclohexane + H2O -> ? (low activity) [Drienovska 2012]; 1,2-dibromopropane + H2O -> 2-bromo-1-propanol + bromide (low activity) [Drienovska 2012]; 1,3-dibromopropane + H2O -> 3-bromo-1-propanol + bromide (high activity) [Drienovska 2012]; 1,3-diiodopropane + H2O -> 3-iodo-1-propanol + iodide [Drienovska 2012]; 1,5-dichloropentane + H2O -> 5-chloro-1-pentanol + chloride (low activity) [Drienovska 2012]; 1-bromo-2-chloroethane + H2O -> 2-chloroethanol + bromide (low activity) [Drienovska 2012]; 1-bromo-3-chloropropane + H2O -> ? [Drienovska 2012]; 1-bromobutane + H2O -> 1-butanol + bromide (high activity) [Drienovska 2012]; 1-bromohexane + H2O -> 1-hexanol + bromide (high activity) [Drienovska 2012]; 1-chlorohexane + H2O -> n-hexanol + chloride (low activity) [Drienovska 2012]; 1-iodobutane + H2O -> n-butanol + iodide [Drienovska 2012]; 1-iodohexane + H2O -> n-hexanol + iodide [Drienovska 2012]; 1-iodopropane + H2O -> n-propanol + iodide [Drienovska 2012]; 2-iodobutane + H2O -> 2-butanol + iodide [Drienovska 2012]; 3-chloro-2-methylpropene + H2O -> ? (low activity) [Drienovska 2012]; 4-bromobutyronitrile + H2O -> ? [Drienovska 2012]; substrate specificity profiles of DpcA, DpcA prefers brominated or iodinated substrates over chlorinated ones, overview [Drienovska 2012]
KM in Psychrobacter cryohalolentis: steady-state kinetic analysis with substrates 1-bromobutane and 1,3-dibromopropane, positive cooperative substrate binding, overview [Drienovska 2012]; 3.83 mM for 1-bromobutane (pH 8.7, 37°C) [Drienovska 2012]; 5.77 mM for 1,3-dibromopropane (pH 8.7, 37°C) [Drienovska 2012]
kcat in Psychrobacter cryohalolentis: 1.1 s-1 for 1-bromobutane (pH 8.7, 37°C) [Drienovska 2012]; 2.72 s-1 for 1,3-dibromopropane (pH 8.7, 37°C) [Drienovska 2012]
Function in Psychrobacter cryohalolentis: evolution (DpcA is a member of the haloalkane dehalogenase family) [Drienovska 2012]; evolution (the enzyme belongs to the superfamily of alpha/beta-hydrolases) [Tratsiak 2013]; evolution (the enzyme belongs to the alpha/beta-hydrolase superfamily, subgroup I of HLDs) [Nagata 2015]
Subunits in Psychrobacter cryohalolentis: sequence-based screening and enzyme identification, sequence comparisons, folding and secondary structure of DpcA, overview [Drienovska 2012]
pH optimum in Psychrobacter cryohalolentis: 8.7 (with substrate 1-bromobutane) [Drienovska 2012]
pH range in Psychrobacter cryohalolentis: 6.4-9.6 (DpcA loses all activity below pH 6.4 and above pH 9.6) [Drienovska 2012]
Temperature optimum in Psychrobacter cryohalolentis: 40-50 °C (with substrate 1-bromobutane) [Drienovska 2012]
Crystal structure in Psychrobacter cryohalolentis: purified enzyme free or in complex with ligands 1-bromohexane and 1,2-dichloroethane, sitting or haning drop vapour diffusion technique, mixing 0.002 ml protein solution and 0.001 ml precipitant solution plus 300-600 nl 0.1 M L-proline, optimization of crystallization conditions, enzyme DpcA with 10% v/v 1-bromohexane in a solution of 0.1 M glycine buffer pH 8.6, mixing protein, precipitant solution and 1-bromohexane in a 1:1:1.3 ml ratio and adding 0.00033 ml 0.1 M l-proline as an additive, DpcA complex with 1,2-dichloroethane obtained by soaking experiments after the addition of 0.05 ml 1,2-dichloroethane to the reservoir well containing 0.8 ml of the precipitating solution with the crystals and incubation for 7 days, 19°C, X-ray diffraction structure determination and analysis at 1.05-1.65 A resolution [Tratsiak 2013]; crystal structure determination and analysis, PDB IDs 4BRZ and 4C6H [Nagata 2015]
Cloning in Psychrobacter cryohalolentis: gene dpcA, recombinant expression of C-terminally His6-tagged enzyme in Escherichia coli strain BL21(DE3) [Tratsiak 2013]; phylogenetic analysis and tree [Nagata 2015]; C-terminally His-tagged enzyme is expressed in Escherichia coli BL21(DE3) ArcticExpress cells [Tratsiak 2019]
Purification in Psychrobacter cryohalolentis: recombinant His-tagged enzyme from Escherichia coli strain BL21(DE3) by nickel affinity chromatography [Tratsiak 2013]
Names used in Psychrobacter cryohalolentis: DpcA [Drienovska 2012, Tratsiak 2013, Nagata 2015, Tratsiak 2019]; HLD [Drienovska 2012, Tratsiak 2013, Nagata 2015]; DhmA [Nagata 2015]

Protein in Strongylocentrotus purpuratus: studied in [Nagata 2015]; gene dspA [Fortova 2013]
Natural substrates and products in Strongylocentrotus purpuratus: the enzyme shows a preference for terminally brominated hydrocarbons and enantioselectivity towards beta-brominated alkanes [Fortova 2013]
Substrates and products in Strongylocentrotus purpuratus: (bromomethyl)cyclohexane + H2O -> cyclohexylmethanol + bromide [Fortova 2013]; 1,2,3-tribromopropane + H2O -> 2,3-dibromopropanol + bromide [Fortova 2013]; 1,2-dibromo-3-chloropropane + H2O -> 2-bromo-3-chloropropanol + bromide [Fortova 2013]; 1,2-dibromoethane + H2O -> 2-bromoethanol + bromide [Fortova 2013]; 1,2-dibromopropane + H2O -> 2-bromopropanol + bromide [Fortova 2013]; 1,3-dibromopropane + H2O -> 3-bromopropanol + bromide (high activity) [Fortova 2013]; 1,3-diiodopropane + H2O -> 3-iodopropanol + iodide [Fortova 2013]; 1,5-dichloropentane + H2O -> 5-chloropentanol + chloride [Fortova 2013]; 1-bromo-2-chloroethane + H2O -> 2-chloroethanol + bromide [Fortova 2013]; 1-bromo-2-chloroethane + H2O -> 2-chloroethanol + bromide (high activity) [Fortova 2013]; 1-bromo-3-chloropropane + H2O -> 3-chloropropanol + bromide [Fortova 2013]; 1-bromobutane + H2O -> 1-butanol + bromide [Fortova 2013]; 1-bromohexane + H2O -> 1-hexanol + bromide (best substrate) [Fortova 2013]; 1-chloro-2-bromoethane + H2O -> 2-bromoethanol + chloride [Fortova 2013]; 1-iodobutane + H2O -> butanol + iodide [Fortova 2013]; 1-iodohexane + H2O -> hexanol + iodide [Fortova 2013]; 1-iodopropane + H2O -> propanol + iodide [Fortova 2013]; 2,3-dichloropropene + H2O -> ? [Fortova 2013]; 2-iodobutane + H2O -> ? [Fortova 2013]; 3-chloro-2-methylprop-1-ene + H2O -> ? [Fortova 2013]; 4-bromobutyronitrile + H2O -> ? [Fortova 2013]; chlorocyclopentane + H2O -> cyclopentanol + chloride [Fortova 2013]; substrate specificity profile of DspA, overview. No activity with 1-chlorobutane, 1-chlorohexane, 1,2-dichloroethane, 1,3-dichloropropane, 1,2-dichloropropane, 1,2,3-trichloropropane, bis(2-chlorethyl)ether, chlorocyclohexane, and bromocyclohexane. Medium enantioselectivity is observed with 2-bromobutane and 2-bromopentane, while none or very low enantioselectivity wi observed with methyl 2-bromobutyrate and ethyl 2-bromobutyrate [Fortova 2013]
KM in Strongylocentrotus purpuratus: steady-state kinetic analysis, kinetic resolution of 2-bromobutane and 2-bromopentane [Fortova 2013]; 0.92 mM for 1,3-dibromopropane (pH 8.6, 37°C, recombinant His-tagged enzyme) [Fortova 2013]
kcat in Strongylocentrotus purpuratus: 1.57 s-1 for 1,3-dibromopropane (pH 8.6, 37°C, recombinant His-tagged enzyme) [Fortova 2013]
Function in Strongylocentrotus purpuratus: evolution (the enzyme belongs to the alpha/beta-hydrolase superfamily, subgroup II of HLDs) [Nagata 2015]; evolution (the enzyme belongs to the alpha/beta-hydrolase superfamily) [Fortova 2013]
Subunits in Strongylocentrotus purpuratus: dimer (2 * 36000, DspA, with an expected molecular mass of 36 kDa, existed as a dimer in the absence of the salt, but is predominantly monomeric in the presence of 150 mM NaCl, SDS-PAGE) [Fortova 2013]; monomer (1 * 36000, DspA, with an expected molecular mass of 36 kDa, existed as a dimer in the absence of the salt, but is predominantly monomeric in the presence of 150 mM NaCl, SDS-PAGE) [Fortova 2013]
Molecular weight in Strongylocentrotus purpuratus: 36000 Da (DspA, with an expected molecular mass of 36 kDa, existed as a dimer in the absence of the salt, but is predominantly monomeric in the presence of 150 mM NaCl, native PAGE and gel filtration) [Fortova 2013]
pH optimum in Strongylocentrotus purpuratus: 8.6 (assay at) [Fortova 2013]
Temperature optimum in Strongylocentrotus purpuratus: 37 °C (assay at) [Fortova 2013]
Cloning in Strongylocentrotus purpuratus: phylogenetic analysis and tree [Nagata 2015]; gene dspA, recombinant expression of His-tagged enzyme in Escherichia coli strain BL21(DE3) [Fortova 2013]
Purification in Strongylocentrotus purpuratus: gene dspA, recombinant His-tagged enzyme from Escherichia coli strain BL21(DE3) by nickel affinity chromatography to homogeneity [Fortova 2013]
Application in Strongylocentrotus purpuratus: synthesis (enzyme DspA is very enantioselective towards 2-bromobutane and may be attractive for biocatalysis) [Fortova 2013]
Names used in Strongylocentrotus purpuratus: DspA [Nagata 2015, Fortova 2013]; HLD [Nagata 2015]

Protein in Lyngbya majuscula: curN (Q6DND9) [Buryska 2018]
Substrates and products in Lyngbya majuscula: 1,2,3-tribromopropane + H2O -> 2,3-dibromo-1-propanol + bromide (about 10% of the activity compared to 4-bromobutyronitrile) [Buryska 2018]; 1,2-dibromo-3-chloropropane -> 2-bromo-3-chloro-1-propanol + bromide (about 35% of the activity compared to 4-bromobutyronitrile) [Buryska 2018]; 1,2-dibromoethane + H2O -> 2-bromoethanol + bromide (about 45% of the activity compared to 4-bromobutyronitrile) [Buryska 2018]; 1,2-dibromopropane + H2O -> 2-bromo-1-propanol + bromide (about 15% of the activity compared to 4-bromobutyronitrile) [Buryska 2018]; 1,3-dibromobutane + H2O -> 3-bromo-1-propanol + bromide (about 20% of the activity compared to 4-bromobutyronitrile) [Buryska 2018]; 1,3-diiodopropane + H2O -> 3-iodo-1-propanol + iodide (about 25% of the activity compared to 4-bromobutyronitrile) [Buryska 2018]; 1-bromo-2-chloroethane -> 2-chloro-1-ethanol + bromide (about 50% of the activity compared to 4-bromobutyronitrile) [Buryska 2018]; 1-bromo-3-chloropropane + H2O -> 3-chloro-1-propanol + bromide (about 25% of the activity compared to 4-bromobutyronitrile) [Buryska 2018]; 1-bromobutane + H2O -> 1-butanol + bromide (about 10% of the activity compared to 4-bromobutyronitrile) [Buryska 2018]; 1-chlorobutane + H2O -> 1-butanol + chloride (less than 5% of the activity compared to 4-bromobutyronitrile) [Buryska 2018]; 1-iodobutane + H2O -> 1-butanol + iodide (about 5% of the activity compared to 4-bromobutyronitrile) [Buryska 2018]; 1-iodopropane + H2O -> 1-propanol + iodide (about 10% of the activity compared to 4-bromobutyronitrile) [Buryska 2018]; 2,3-dichloroprop-1-ene + H2O -> ? (about 15% of the activity compared to 4-bromobutyronitrile) [Buryska 2018]; 3-chloro-2-methylprop-1-ene + H2O -> ? (about 5% of the activity compared to 4-bromobutyronitrile) [Buryska 2018]; 4-bromobutyronitrile + H2O -> 4-hydroxybutyronitrile + bromide (best substrate) [Buryska 2018]; bromocyclohexane + H2O -> cyclohexanol + bromide (about 20% of the activity compared to 4-bromobutyronitrile) [Buryska 2018]; chlorocyclopentane + H2O -> cyclopentanol + chloride (about 10% of the activity compared to 4-bromobutyronitrile) [Buryska 2018]; the enzyme prefers brominated substrates over chlorinated and iodinated substrates. Moderate to high enantioselectivity with a preference for the (R) enantiomer is observed for brominated esters with the highest E value of 106 achieved with ethyl-2-bromopropionate. Negligible enantioselectivity is observed with either of the tested brominated n-alkanes [Buryska 2018]
KM in Lyngbya majuscula: 0.38 mM for 1-Chlorobutane (37°C, pH 8.6) [Buryska 2018]; 0.43 mM for 1-Iodobutane (37°C, pH 8.6) [Buryska 2018]; 0.86 mM for 1-Iodopropane (37°C, pH 8.6) [Buryska 2018]; 0.9 mM for 4-bromobutyronitrile (37°C, pH 8.6) [Buryska 2018]; 2.3 mM for 1,2-Dibromoethane (37°C, pH 8.6) [Buryska 2018]
kcat in Lyngbya majuscula: 0.17 s-1 for 1-Chlorobutane (37°C, pH 8.6) [Buryska 2018]; 0.21 s-1 for 1-Iodobutane (37°C, pH 8.6) [Buryska 2018]; 0.43 s-1 for 1-Iodopropane (37°C, pH 8.6) [Buryska 2018]; 1.2 s-1 for 4-bromobutyronitrile (37°C, pH 8.6) [Buryska 2018]; 1.8 s-1 for 1,2-Dibromoethane (37°C, pH 8.6) [Buryska 2018]
kcat/KM in Lyngbya majuscula: 0.45 mM-1 s-1 for 1-Chlorobutane (37°C, pH 8.6) [Buryska 2018]; 0.49 mM-1 s-1 for 1-Iodobutane (37°C, pH 8.6) [Buryska 2018]; 0.5 mM-1 s-1 for 1-Iodopropane (37°C, pH 8.6) [Buryska 2018]; 0.8 mM-1 s-1 for 1,2-Dibromoethane (37°C, pH 8.6) [Buryska 2018]; 1.3 mM-1 s-1 for 4-bromobutyronitrile (37°C, pH 8.6) [Buryska 2018]
pH optimum in Lyngbya majuscula: 8.7 [Buryska 2018]
pH range in Lyngbya majuscula: 7.5-9.2 (at least 90% of maximal activity within a pH range of 7.5 to 9.2 and more than 20% at pH values of 6.2 to 11.5) [Buryska 2018]
Temperature optimum in Lyngbya majuscula: 40 °C [Buryska 2018]
Temperature range in Lyngbya majuscula: 20-45 °C (20°C: about 30% of maximal activity, 45°C: about 40% of maximal activity) [Buryska 2018]
Thermal stability in Lyngbya majuscula: 45 °C (half-life: 3.0 h) [Buryska 2018]
Cloning in Lyngbya majuscula: expressed in Escherichia coli BL21(DE3) [Buryska 2018]
Purification in Lyngbya majuscula: metallo-affinity chromatography [Buryska 2018]
Names used in Lyngbya majuscula: DmmA [Buryska 2018]

Protein in Mycobacterium tuberculosis variant bovis: dhaA (Q9XB14) (isoform dmbA) [Jesenska 2005]; genes dmbA and dmbC [Koudelakova 2011]; A4Q9R7, dmbB (Q6EUU8), dhaA (Q9XB14) (A4Q9R7: gene dmbC; dmbB (Q6EUU8): gene dmbB; dhaA (Q9XB14): gene dhaA) [Nagata 2015]
Substrates and products in Mycobacterium tuberculosis variant bovis: 1,2-dibromoethane + H2O -> 2-bromoethanol + bromide [Jesenska 2005]; 1,3-dibromopropane + H2O -> 3-bromo-propanol + bromide [Jesenska 2005]; 1-chlorobutane + H2O -> butanol + chloride [Jesenska 2005]; 1-chloro-2-(2-chloroethoxy)ethane + H2O -> ? [Koudelakova 2011]; 1-chlorobutane + H2O -> 1-butanol + chloride [Koudelakova 2011]; 1-iodobutane + H2O -> 1-butanol + iodide [Koudelakova 2011]; 2-iodobutane + H2O -> 2-butanol + iodide [Koudelakova 2011]; chlorocyclopentane + H2O -> hydroxycyclopentane + chloride [Koudelakova 2011]; substrate specificity, overview [Koudelakova 2011]
Inhibitors (-) in Mycobacterium tuberculosis variant bovis: potassium phosphate buffer [Jesenska 2005]
KM in Mycobacterium tuberculosis variant bovis: 0.16 mM for 1-Chlorobutane (pH 8.5) [Jesenska 2005]; 4.52 mM for 1,3-dibromopropane (pH 8.5) [Jesenska 2005]
kcat in Mycobacterium tuberculosis variant bovis: 0.08 s-1 for 1-Chlorobutane (pH 8.5) [Jesenska 2005]; 9.2 s-1 for 1,3-dibromopropane (pH 8.5) [Jesenska 2005]
Function in Mycobacterium tuberculosis variant bovis: evolution (comparison and classification of the substrate specificities of nine members of the HLD family, functional classification compared with one derived on the basis of the enzymes' evolutionary relationships, overview) [Koudelakova 2011]; evolution (the enzyme belongs to the alpha/beta-hydrolase superfamily, subgroup I of HLDs) [Nagata 2015]; evolution (the enzyme belongs to the alpha/beta-hydrolase superfamily, subgroup II of HLDs. Q293 is the single amino acid difference with enzyme DmtA from Mycobacterium tuberculosis strain H37Rv) [Nagata 2015]; evolution (the enzyme belongs to the alpha/beta-hydrolase superfamily, subgroup III of HLDs) [Nagata 2015]
Subunits in Mycobacterium tuberculosis variant bovis: x * 34500, SDS-PAGE [Jesenska 2005]
Molecular weight in Mycobacterium tuberculosis variant bovis: 34500 Da (x * 34500, SDS-PAGE) [Jesenska 2005]
pH optimum in Mycobacterium tuberculosis variant bovis: 5.5 (and also at pH 9.0, potassium phosphate buffer is inhibitory) [Jesenska 2005]; 9 (and also at pH 5.5, potassium phosphate buffer is inhibitory) [Jesenska 2005]; 8.6 (assay at) [Koudelakova 2011]
Temperature optimum in Mycobacterium tuberculosis variant bovis: 20 °C (32.5% of maximum activity) [Jesenska 2005]; 45 °C [Jesenska 2005]; 37 °C (assay at) [Koudelakova 2011]
Thermal stability in Mycobacterium tuberculosis variant bovis: 47 °C (melting temperature) [Jesenska 2005]
Cloning in Mycobacterium tuberculosis variant bovis: genes dmbA and dmbC, phylogenetic analysis [Koudelakova 2011]; phylogenetic analysis and tree [Nagata 2015]
Purification in Mycobacterium tuberculosis variant bovis: recombinant protein from Escherichia coli [Jesenska 2005]
Names used in Mycobacterium tuberculosis variant bovis: dmbA [Jesenska 2005, Koudelakova 2011, Nagata 2015]; DmbC [Koudelakova 2011, Nagata 2015]; HLD [Koudelakova 2011, Nagata 2015]; DhaA [Nagata 2015]; DhaB [Nagata 2015]; DhaC [Nagata 2015]; DmbB [Nagata 2015]

Protein in Yarrowia lipolytica: YALI0_E19899g (Q6C598) [Bendigiri 2017]
Substrates and products in Yarrowia lipolytica: 1-bromodecane + H2O -> 1-decanol + bromide [Bendigiri 2017]; 1-bromododecane + H2O -> 1-dodecanol + bromide [Bendigiri 2017]; 1-bromopropane + H2O -> 1-propanol + bromide [Bendigiri 2017]; the bifunctioal enzyme also shows epoxidase activity [Bendigiri 2017]
Activators (+) in Yarrowia lipolytica: 2-mercaptoethanol (1-5 mM, activates) [Bendigiri 2017]; dithiothreitol (1-5 mM, activates) [Bendigiri 2017]; reduced glutathione (1-5 mM, activates) [Bendigiri 2017]
Inhibitors (-) in Yarrowia lipolytica: Ag2+ (1-5 mM, strong inhibition) [Bendigiri 2017]; Co2+ (1-5 mM, strong inhibition) [Bendigiri 2017]; Cu2+ (1-5 mM, strong inhibition) [Bendigiri 2017]; Fe2+ (1-5 mM, complete inhibition) [Bendigiri 2017]; Fe3+ (1-5 mM, complete inhibition) [Bendigiri 2017]; Hg2+ (1-5 mM, strong inhibition) [Bendigiri 2017]; Mn2+ (1-5 mM, strong inhibition) [Bendigiri 2017]; Ni2+ (1-5 mM, complete inhibition) [Bendigiri 2017]; Pb2+ (1-5 mM, strong inhibition) [Bendigiri 2017]; Zn2+ (1-5 mM, complete inhibition) [Bendigiri 2017]
KM in Yarrowia lipolytica: 1.24 mM for 1-bromododecane (pH 4.5, 30°C) [Bendigiri 2017]; 4.15 mM for 1-bromodecane (pH 4.5, 30°C) [Bendigiri 2017]; 5.12 mM for 1-Bromopropane (pH 4.5, 30°C) [Bendigiri 2017]
kcat in Yarrowia lipolytica: 0.1 s-1 for 1-bromodecane (pH 4.5, 30°C) [Bendigiri 2017]; 0.16 s-1 for 1-bromododecane (pH 4.5, 30°C) [Bendigiri 2017]; 1.57 s-1 for 1-Bromopropane (pH 4.5, 30°C) [Bendigiri 2017]
kcat/KM in Yarrowia lipolytica: 2.12 mM-1 s-1 for 1-Bromopropane (pH 4.5, 30°C) [Bendigiri 2017]; 8.8 mM-1 s-1 for 1-bromododecane (pH 4.5, 30°C) [Bendigiri 2017]; 10 mM-1 s-1 for 1-bromodecane (pH 4.5, 30°C) [Bendigiri 2017]
Function in Yarrowia lipolytica: physiological function (xenobiotic stress mitigation) [Bendigiri 2017]
Expression in Yarrowia lipolytica: up-regulated (the expression of Ylehd is highly induced in presence of 1-bromodecane and 1,2-epoxyoctane but not in glucose grown cells. Higher expression in presence of xenobiotics) [Bendigiri 2017]
Localisation in Yarrowia lipolytica: cytosol [Bendigiri 2017]
Subunits in Yarrowia lipolytica: monomer (1 * 43000, SDS-PAGE) [Bendigiri 2017]
Molecular weight in Yarrowia lipolytica: 43000 Da (non-denaturing PAGE, SDS-PAGE) [Bendigiri 2017]
Stability in Yarrowia lipolytica: glycerol stabilizes the enzyme [Bendigiri 2017]
Organic solvents in Yarrowia lipolytica: Glycerol (stabilizes the enzyme) [Bendigiri 2017]
Cloning in Yarrowia lipolytica: the recombinant His-tagged enzyme is expressed in Escherichia coli BL21AI [Bendigiri 2017]
Application in Yarrowia lipolytica: degradation (potential biocatalyst for bioremediation/biosensing of mixed pollutants) [Bendigiri 2017]; environmental protection (potential biocatalyst for bioremediation/biosensing of mixed pollutants) [Bendigiri 2017]
Names used in Yarrowia lipolytica: HLD [Bendigiri 2017]; protein XP_504164 [Bendigiri 2017]; Ylehd [Bendigiri 2017]

References:
[Jesenska 2005] Jesenska, A.; Pavlova, M.; Strouhal, M.; Chaloupkova, R.; Tesinska, I.; Monincova, M.; Prokop, Z.; Bartos, M.; Pavlik, I.; Rychlik, I.; Moebius, P.; Nagata, Y.; Damborsky, J. Cloning, biochemical properties, and distribution of mycobacterial haloalkane dehalogenases (2005), Appl. Environ. Microbiol., 71, 6736-6745.
[Mazumdar 2008] Mazumdar, P.A.; Hulecki, J.C.; Cherney, M.M.; Garen, C.R.; James, M.N. X-ray crystal structure of Mycobacterium tuberculosis haloalkane dehalogenase Rv2579 (2008), Biochim. Biophys. Acta, 1784, 351-362.
[Chovancova 2007] Chovancova, E.; Kosinski, J.; Bujnicki, J.M.; Damborsky, J. Phylogenetic analysis of haloalkane dehalogenases (2007), Proteins, 67, 305-316.
[Drienovska 2012] Drienovska, I.; Chovancova, E.; Koudelakova, T.; Damborsky, J.; Chaloupkova, R. Biochemical characterization of a novel haloalkane dehalogenase from a cold-adapted bacterium (2012), Appl. Environ. Microbiol., 78, 4995-4998.
[Hesseler 2011] Hesseler, M.; Bogdanovic, X.; Hidalgo, A.; Berenguer, J.; Palm, G.J.; Hinrichs, W.; Bornscheuer, U.T. Cloning, functional expression, biochemical characterization, and structural analysis of a haloalkane dehalogenase from Plesiocystis pacifica SIR-1 (2011), Appl. Microbiol. Biotechnol., 91, 1049-1060.
[Koudelakova 2011] Koudelakova, T.; Chovancova, E.; Brezovsky, J.; Monincova, M.; Fortova, A.; Jarkovsky, J.; Damborsky, J. Substrate specificity of haloalkane dehalogenases (2011), Biochem. J., 435, 345-354.
[Tratsiak 2013] Tratsiak, K.; Degtjarik, O.; Drienovska, I.; Chrast, L.; Rezacova, P.; Kuty, M.; Chaloupkova, R.; Damborsky, J.; Kuta Smatanova, I. Crystallographic analysis of new psychrophilic haloalkane dehalogenases: DpcA from Psychrobacter cryohalolentis K5 and DmxA from Marinobacter sp. ELB17 (2013), Acta Crystallogr. Sect. F, 69, 683-688.
[Nagata 2015] Nagata, Y.; Ohtsubo, Y.; Tsuda, M. Properties and biotechnological applications of natural and engineered haloalkane dehalogenases (2015), Appl. Microbiol. Biotechnol., 99, 9865-9881.
[Fortova 2013] Fortova, A.; Sebestova, E.; Stepankova, V.; Koudelakova, T.; Palkova, L.; Damborsky, J.; Chaloupkova, R. DspA from Strongylocentrotus purpuratus: The first biochemically characterized haloalkane dehalogenase of non-microbial origin (2013), Biochimie, 95, 2091-2096.
[Tratsiak 2019] Tratsiak, K.; Prudnikova, T.; Drienovska, I.; Damborsky, J.; Brynda, J.; Pachl, P.; Kuty, M.; Chaloupkova, R.; Rezacova, P.; Kuta Smatanova, I. Crystal structure of the cold-adapted haloalkane dehalogenase DpcA from Psychrobacter cryohalolentis K5 (2019), Acta Crystallogr. Sect. F, 75, 324-331 .
[Buryska 2016] Buryska, T.; Daniel, L.; Kunka, A.; Brezovsky, J.; Damborsky, J.; Prokop, Z. Discovery of novel haloalkane dehalogenase inhibitors (2016), Appl. Environ. Microbiol., 82, 1958-1965 .
[Buryska 2018] Buryska, T.; Babkova, P.; Vavra, O.; Damborsky, J.; Prokop, Z. A haloalkane dehalogenase from a marine microbial consortium possessing exceptionally broad substrate specificity (2018), Appl. Environ. Microbiol., 84, e01684-17 .
[Bendigiri 2017] Bendigiri, C.; Zinjarde, S.; RaviKumar, A. Ylehd, an epoxide hydrolase with promiscuous haloalkane dehalogenase activity from tropical marine yeast Yarrowia lipolytica is induced upon xenobiotic stress (2017), Sci. Rep., 7, 11887 .